Organism: Homo sapiens
EC: 7.6.2.1, 7.6.2.2
Specific function: Catalyzes the ATP-dependent transport of phospholipids such as phosphatidylcholine and phosphoglycerol from the cytoplasm into the lumen side of lamellar bodies, in turn participates in the lamellar bodies biogenesis and homeostasis of pulmonary surfactant (PubMed:16959783, PubMed:17574245, PubMed:28887056, PubMed:31473345, PubMed:27177387). Transports preferentially phosphatidylcholine containing short acyl chains (PubMed:27177387). In addition plays a role as an efflux transporter of miltefosine across macrophage membranes and free cholesterol (FC) through intralumenal vesicles by removing FC from the cell as a component of surfactant and protects cells from free cholesterol toxicity (PubMed:26903515, PubMed:25817392, PubMed:27177387).
Domains: ABC_tran (PF00005)

## Pathways
ABC transporters (map02010)

## Associated metabolites
Miltefosine

## Gene Ontology
Biological process: xenobiotic transport; lipid transport; phospholipid homeostasis; surfactant homeostasis; positive regulation of cholesterol efflux; regulation of lipid biosynthetic process; phosphatidylglycerol metabolic process; phosphatidylcholine metabolic process; drug transmembrane transport; regulation of phosphatidylcholine metabolic process; drug export; organelle assembly; phospholipid transport; positive regulation of phospholipid efflux; positive regulation of phospholipid transport; positive regulation of protein homooligomerization; cellular protein metabolic process; response to glucocorticoid stimulus; response to drug; lung development
Cellular component: extracellular space; late endosome; alveolar lamellar body; alveolar lamellar body membrane; lamellar body membrane; plasma membrane; multivesicular body membrane; lamellar body; cytoplasmic vesicle membrane; lysosomal membrane; integral to membrane; intracellular membrane-bounded organelle
Molecular function: ATPase activity; lipid transporter activity; phosphatidylcholine transfer activity; phosphatidylcholine flippase activity; ATP binding; ABC-type xenobiotic transporter activity; ATPase-coupled transmembrane transporter activity

## References
PMID 15489334, PMID 16959974, PMID 15616553, PMID 22673903, PMID 8706931, PMID 9027511, PMID 11718719, PMID 16959783, PMID 17574245, PMID 20863830, PMID 25817392, PMID 27352740, PMID 26903515, PMID 27031696, PMID 31473345, PMID 15044640, PMID 15976379, PMID 25712598, PMID 27177387

Protein: Phospholipid-transporting ATPase ABCA3 (gene ABCA3, UniProt Q99758, HMDBP13945); also called ABC-C transporter, ATP-binding cassette sub-family A member 3, ATP-binding cassette transporter 3, Xenobiotic-transporting ATPase ABCA3, ATP-binding cassette 3